Transport, endoplasmic reticular in Homo sapiens
Subsystem of Recon 2, a genome-scale metabolic model of Homo sapiens, version 2.04. It holds 161 reactions and 10 genes.

1. 11-deoxycortisol intracellular transport
   11-deoxycortisol [cytosol] ⇌ 11-deoxycortisol [endoplasmic reticulum]
   Note: unknown mechanism NJ

2. 11-deoxycorticosterone intracellular transport
   11-deoxycorticosterone [cytosol] ⇌ 11-deoxycorticosterone [endoplasmic reticulum]
   Note: unknown mechanism NJ

3. 4-methylpentanal transport (ER)
   4-methylpentanal [cytosol] ⇌ 4-methylpentanal [endoplasmic reticulum]
   Evidence: PMID 8428987

4. glucuronidated compound transport
   5alpha-Dihydrotestosterone glucuronide [cytosol] ⇌ 5alpha-Dihydrotestosterone glucuronide [endoplasmic reticulum]
   Note: unknown mechanism, however glucuronidated metabolites need to get out of the cell NJ

5. 5 alpha dihydrotesterone intracellular transport
   17beta-hydroxy-5alpha-androstan-3-one [endoplasmic reticulum] ⇌ 17beta-hydroxy-5alpha-androstan-3-one [cytosol]
   Evidence: PMID 12770731
   Note: specific mechanism not known, proton dependence for trans-mit transport has been suggested, however directionality and stoichiometry has not yet been elucidated. see PMID: 12770731 and others NJ

6. hydroxylated testosterone transport
   6 beta hydroxy testosterone [cytosol] ⇌ 6 beta hydroxy testosterone [endoplasmic reticulum]
   Note: unknown mechanism, inactivated testosterone transport to get out of cell NJ

7. cholesterol precursor intracellular transport
   cholesta-5,7-dien-3beta-ol [endoplasmic reticulum] ⇌ cholesta-5,7-dien-3beta-ol [cytosol]
   Evidence: PMID 12770731
   Note: specific mechanism not known, proton dependence for trans-mit transport has been suggested, however directionality and stoichiometry has not yet been elucidated. see PMID: 12770731 and others NJ

8. acetaldehyde reversible transport (ER)
   acetaldehyde [endoplasmic reticulum] ⇌ acetaldehyde [cytosol]
   Evidence: PMID 9028626

9. acetyl-coa transport
   Acetyl-CoA [cytosol] ⇌ Acetyl-CoA [endoplasmic reticulum]
   Genes: SLC33A1
   Evidence: PMID 12739170
   Note: transport between cytosol and Golgi/ER presumed presumed facilitated transport, but unknown co-substrates, see PMID: 12739170, Hirabayashi et al NJ changed name from ACCOArt to ACCOAtr for consistency - NCD

10. glucuronidated compound transport
   3alpha-hydroxy-5beta-androstan-17-one 3-glucosiduronic acid [cytosol] ⇌ 3alpha-hydroxy-5beta-androstan-17-one 3-glucosiduronic acid [endoplasmic reticulum]
   Note: unknown mechanism, however glucuronidated metabolites need to get out of the cell NJ

11. S-Adenosyl-L-homocysteine intracellular diffusion
   S-Adenosyl-L-homocysteine [cytosol] ⇌ S-Adenosyl-L-homocysteine [endoplasmic reticulum]

12. S-Adenosyl-L-methionine intracellular diffusion
   S-Adenosyl-L-methionine [cytosol] ⇌ S-Adenosyl-L-methionine [endoplasmic reticulum]

13. AMP transporter, endoplasmic reticulum
   AMP [cytosol] ⇌ AMP [endoplasmic reticulum]

14. glucuronidated compound transport (ER)
   androsterone 3-glucosiduronic acid [cytosol] ⇌ androsterone 3-glucosiduronic acid [endoplasmic reticulum]

15. androsterone intracellular transport
   androsterone [endoplasmic reticulum] ⇌ androsterone [cytosol]
   Evidence: PMID 12770731
   Note: specific mechanism not known, proton dependence for trans-mit transport has been suggested, however directionality and stoichiometry has not yet been elucidated. see PMID: 12770731 and others NJ

16. intracellular transport
   arachidonate [cytosol] ⇌ arachidonate [endoplasmic reticulum]
   Note: unknown mechanism, presumed diffusion NJ

17. Utilized transport
   arachidonate [cytosol] + L-Carnitine [endoplasmic reticulum] ⇌ L-Carnitine [cytosol] + arachidonate [endoplasmic reticulum]
   Evidence: PMID 17466261

18. Active transport
   L-Carnitine [cytosol] ⇌ L-Carnitine [endoplasmic reticulum]
   Evidence: PMID 10460205, 1296165, 16288981, 17466261, 2199597, 6219439, 6361812, 8353366

19. Mitochondrial Carrier (MC) TCDB:2.A.29.8.3
   L-Carnitine [cytosol] + O-acetylcarnitine [endoplasmic reticulum] ⇌ O-acetylcarnitine [cytosol] + L-Carnitine [endoplasmic reticulum]
   Genes: SLC25A20
   Evidence: PMID 14598172, 1735445, 18406340, 1988962, 2351134, 2355017, 6361812, 7892212, 8132483

20. Facilitated diffusion
   L-Carnitine [cytosol] + L-palmitoylcarnitine [endoplasmic reticulum] ⇌ L-palmitoylcarnitine [cytosol] + L-Carnitine [endoplasmic reticulum]
   Evidence: PMID 14598172, 1735445, 18406340, 1988962, 2351134, 2355017, 6361812, 7892212, 8132483

21. Utilized transport
   L-Carnitine [endoplasmic reticulum] + Hexadecanoate (n-C16:0) [cytosol] ⇌ L-Carnitine [cytosol] + Hexadecanoate (n-C16:0) [endoplasmic reticulum]
   Evidence: PMID 17466261

22. Facilitated diffusion
   L-Carnitine [cytosol] + palmitoleoyl-Carnitine [endoplasmic reticulum] → L-Carnitine [endoplasmic reticulum] + palmitoleoyl-Carnitine [cytosol]
   Evidence: PMID 14598172, 1735445, 18406340, 1988962, 2351134, 2355017, 6361812, 7892212, 8132483 Closed in the default model.

23. Utilized transport
   L-Carnitine [endoplasmic reticulum] + octadecenoate (n-C18:1) [cytosol] ⇌ L-Carnitine [cytosol] + octadecenoate (n-C18:1) [endoplasmic reticulum]
   Evidence: PMID 17466261

24. Facilitated diffusion
   L-Carnitine [cytosol] + linoleic-Carnitine [endoplasmic reticulum] → L-Carnitine [endoplasmic reticulum] + linoleic-Carnitine [cytosol]
   Evidence: PMID 14598172, 1735445, 18406340, 1988962, 2351134, 2355017, 6361812, 7892212, 8132483 Closed in the default model.

25. Utilized transport
   L-Carnitine [endoplasmic reticulum] + stearidonic acid C18:4, n-3 [cytosol] ⇌ L-Carnitine [cytosol] + stearidonic acid C18:4, n-3 [endoplasmic reticulum]
   Evidence: PMID 17466261

26. Facilitated diffusion
   L-Carnitine [cytosol] + Malonyl-Carnitin [endoplasmic reticulum] → L-Carnitine [endoplasmic reticulum] + Malonyl-Carnitin [cytosol]
   Evidence: PMID 14598172, 1735445, 18406340, 1988962, 2351134, 2355017, 6361812, 7892212, 8132483 Closed in the default model.

27. Utilized transport
   L-Carnitine [endoplasmic reticulum] + linoleate [cytosol] ⇌ L-Carnitine [cytosol] + linoleate [endoplasmic reticulum]
   Evidence: PMID 17466261

28. Utilized transport
   L-Carnitine [cytosol] + gamma-linolenate [endoplasmic reticulum] → L-Carnitine [endoplasmic reticulum] + gamma-linolenate [cytosol]
   Evidence: PMID 17466261

29. Utilized transport
   L-Carnitine [endoplasmic reticulum] + Hexadecenoate (n-C16:1) [cytosol] ⇌ L-Carnitine [cytosol] + Hexadecenoate (n-C16:1) [endoplasmic reticulum]
   Evidence: PMID 17466261

30. Utilized transport
   L-Carnitine [cytosol] + alpha-linolenate [endoplasmic reticulum] → L-Carnitine [endoplasmic reticulum] + alpha-linolenate [cytosol]
   Evidence: PMID 17466261

31. Utilized transport
   L-Carnitine [cytosol] + Dihomo-gamma-linolenate [endoplasmic reticulum] → L-Carnitine [endoplasmic reticulum] + dihomo-gamma-linolenic acid (n-6) [cytosol]
   Evidence: PMID 17466261

32. Transport of octadecenoyl coA into the enterocytes
   2 octadecenoate (n-C18:1) [cytosol] ⇌ 2 octadecenoate (n-C18:1) [endoplasmic reticulum]
   Genes: FABP1
   Evidence: PMID 9555061, 9054409, 9082452, 20522896, 19280719
   Note: crystal structure of LFAB revealed 2 binding sites (in contrast to IFAB which has 1:1 stoichiometry) for oleate (PMID: 9054409). LFAB is expressed in liver, kidney, intestine, pancreas, stomach and lung (PMCID: PMC2670638). Once the long chain fatty acids enter the enterocytes, bind to the FABP reversibly, for transport into the E.R. to reconstitute triacylglycerols (PMID: 20522896, PMID: 19280719).

33. palmitate ER export
   Hexadecanoate (n-C16:0) [endoplasmic reticulum] → Hexadecanoate (n-C16:0) [cytosol]

34. Asn-X-Ser/Thr transport (from ER to lysosome)
   protein-linked asparagine residue (N-glycosylation site) [endoplasmic reticulum] ⇌ protein-linked asparagine residue (N-glycosylation site) [lysosome]
   Evidence: PMID 10823827, 12845534

35. ADP/ATP transporter, endoplasmic reticulum, EC 2.7.4.6
   ATP [cytosol] + ADP [endoplasmic reticulum] ⇌ ADP [cytosol] + ATP [endoplasmic reticulum]

36. AMP/ATP transporter, endoplasmic reticulum
   ATP [cytosol] + AMP [endoplasmic reticulum] ⇌ AMP [cytosol] + ATP [endoplasmic reticulum]

37. glucuronidated compound transport
   bis(beta-glucosyluronate)bilirubin [cytosol] ⇌ bis(beta-glucosyluronate)bilirubin [endoplasmic reticulum]
   Note: unknown mechanism, however glucuronidated metabolites need to get out of the cell NJ

38. glucuronidated compound transport
   mono(glucosyluronic acid)bilirubin(2-) [cytosol] ⇌ mono(glucosyluronic acid)bilirubin(2-) [endoplasmic reticulum]
   Note: unknown mechanism, however glucuronidated metabolites need to get out of the cell NJ

39. lipid, flip-flop intracellular transport
   bilirubin(2-) [cytosol] ⇌ bilirubin(2-) [endoplasmic reticulum]
   Evidence: PMID 12840657
   Note: cholesterol precursor, transport by "diffusion" -> actually beleived to be flip-flop mechanism (PMID: 12840657). NJ

40. Resistance-Nodulation-Cell Division (RND) TCDB:2.A.65.1.1
   Sodium [cytosol] + bilirubin(2-) [cytosol] ⇌ bilirubin(2-) [endoplasmic reticulum] + Sodium [endoplasmic reticulum]
   Genes: CP
   Evidence: PMID 11023036, 1554704, 18021224, 4553030, 8725559

41. Benzene transporter, endoplasmic reticulum
   benzoate [cytosol] ⇌ benzoate [endoplasmic reticulum]

42. carbamoyl phosphate transport, endoplasmic reticulum
   phosphate [cytosol] + Diphosphate [cytosol] + Carbamoyl phosphate [cytosol] ⇌ Carbamoyl phosphate [endoplasmic reticulum] + phosphate [endoplasmic reticulum] + Diphosphate [endoplasmic reticulum]
   Evidence: PMID 12192101, 8384451

43. ceramide transport protein
   N-acylsphingosine [cytosol] ⇌ N-acylsphingosine [endoplasmic reticulum]
   Genes: CERT1
   Evidence: PMID 12803919, 14685229, 15596449, 15907394
   Note: non-vesicular intracellular transport of ceramide

44. ceramide transport protein
   D-glucosyl-N-acylsphingosine [cytosol] ⇌ D-glucosyl-N-acylsphingosine [endoplasmic reticulum]
   Genes: CERT1
   Evidence: PMID 12803919, 14685229, 15596449, 15907394
   Note: non-vesicular intracellular transport of glucocerebroside

45. choline intracellular transport
   Choline [endoplasmic reticulum] ⇌ Choline [cytosol]
   Note: unknown mechanism NJ

46. CO2 endoplasmic reticular transport via diffusion
   CO2 [cytosol] ⇌ CO2 [endoplasmic reticulum]

47. COA transporter, endoplasmic reticulum
   CoA [cytosol] ⇌ CoA [endoplasmic reticulum]

48. cortisol intracellular transport
   cortisol [cytosol] ⇌ cortisol [endoplasmic reticulum]
   Note: unknown mechanism NJ

49. corticosterone intracellular transport
   corticosterone [cytosol] ⇌ corticosterone [endoplasmic reticulum]
   Note: unknown mechanism NJ

50. diacylglycerol ER export
   diglyceride [endoplasmic reticulum] → diglyceride [cytosol]

51. Dehydroepiandrosterone transport, EC 2.8.2.2
   3beta-hydroxyandrost-5-en-17-one [endoplasmic reticulum] ⇌ 3beta-hydroxyandrost-5-en-17-one [cytosol]
   Evidence: PMID 11535246, 1588921

52. xenobiotic transport
   hydroxylated ebastine [endoplasmic reticulum] ⇌ hydroxylated ebastine [cytosol]
   Note: unknown mechanism, related cyp P450 metabolism reactions NJ

53. xenobiotic transport
   Ebastine c [endoplasmic reticulum] ⇌ Ebastine c [cytosol]
   Note: unknown mechanism, related cyp P450 metabolism reactions NJ

54. glucuronidated compound transport
   17beta-estradiol 3-glucosiduronic acid [cytosol] ⇌ 17beta-estradiol 3-glucosiduronic acid [endoplasmic reticulum]
   Note: unknown mechanism, however glucuronidated metabolites need to get out of the cell NJ

55. estradiol intracellular transport
   Estradiol c [endoplasmic reticulum] ⇌ Estradiol c [cytosol]
   Evidence: PMID 12770731
   Note: specific mechanism not known, proton dependence for trans-mit transport has been suggested, however directionality and stoichiometry has not yet been elucidated. see PMID: 12770731 and others NJ

56. glucuronidated compound transport
   16-Glucuronide-estriol [cytosol] ⇌ 16-Glucuronide-estriol [endoplasmic reticulum]
   Note: unknown mechanism, however glucuronidated metabolites need to get out of the cell NJ

57. estriol intracellular transport
   Estriol c [endoplasmic reticulum] ⇌ Estriol c [cytosol]
   Evidence: PMID 12770731
   Note: specific mechanism not known, proton dependence for trans-mit transport has been suggested, however directionality and stoichiometry has not yet been elucidated. see PMID: 12770731 and others NJ

58. glucuronidated compound transport
   estrone 3-glucosiduronic acid [cytosol] ⇌ estrone 3-glucosiduronic acid [endoplasmic reticulum]
   Note: unknown mechanism, however glucuronidated metabolites need to get out of the cell NJ

59. estrone intracellular transport
   Estrone cytosol [endoplasmic reticulum] ⇌ Estrone cytosol [cytosol]
   Evidence: PMID 12770731
   Note: specific mechanism not known, proton dependence for trans-mit transport has been suggested, however directionality and stoichiometry has not yet been elucidated. see PMID: 12770731 and others NJ

60. FADH2 transporter, endoplasmic reticulum
   FADH2 [cytosol] → FADH2 [endoplasmic reticulum]
   Note: diffusion - but unidirectional uptake into ER (to avoid loops w/ NAD/NADP) NJ

61. FAD transporter, endoplasmic reticulum
   FAD [endoplasmic reticulum] → FAD [cytosol]
   Note: diffusion - but unidirectional output from ER (to avoid loops w/ NAD/NADP) NJ

62. FOR transporter, endoplasmic reticulum
   Formate [cytosol] ⇌ Formate [endoplasmic reticulum]

63. glucose 6-phosphate endoplasmic reticular transport via diffusion
   D-Glucose 6-phosphate [cytosol] ⇌ D-Glucose 6-phosphate [endoplasmic reticulum]
   Genes: SLC37A4
   Evidence: PMID 11032333, 11140953, 11879177, 9428641

64. glucosaminyl-acylphosphatidylinositol ER flippase
   glucosaminyl-acylphosphatidylinositol [cytosol] → glucosaminyl-acylphosphatidylinositol [endoplasmic reticulum]
   Evidence: PMID 14517336

65. D-glucurono-6,3-lactone transport, endoplasmic reticulum
   D-glucurono-6,3-lactone [cytosol] ⇌ D-glucurono-6,3-lactone [endoplasmic reticulum]
   Evidence: PMID 3779687

66. glucose transport, endoplasmic reticulum
   D-glucose [cytosol] ⇌ D-glucose [endoplasmic reticulum]
   Evidence: PMID 11879177

67. glucuronate endoplasmic reticular transport
   D-glucuronate [cytosol] → D-glucuronate [endoplasmic reticulum]

68. intracellular transport
   L-glutamate(1-) [cytosol] ⇌ L-glutamate(1-) [endoplasmic reticulum]
   Note: unknown mechanism, needed to transport glu-L out of ER in conversion of leuktrC4-> leuktrD4 NJ

69. glutathione transport via diffusion
   Reduced glutathione [cytosol] ⇌ Reduced glutathione [endoplasmic reticulum]
   Note: unknown mechanism - NJ

70. gulonolactone endoplasmic reticular transport
   L-gulono-1,4-lactone [cytosol] → L-gulono-1,4-lactone [endoplasmic reticulum]
   Evidence: PMID 11458272

71. L-gulonate endoplasmic reticular export
   L-gulonate [endoplasmic reticulum] → L-gulonate [cytosol]

72. H2O endoplasmic reticulum transport
   H2O [cytosol] ⇌ H2O [endoplasmic reticulum]

73. hydroxylated estrogen derivative transport
   4,17 dihydroxy estradiol [cytosol] ⇌ 4,17 dihydroxy estradiol [endoplasmic reticulum]
   Note: unknown mechanism, hydroxylated (inactivated) estrogen derivative needs to be transported out of the cell NJ

74. H transporter, endoplasmic reticulum
   H+ [cytosol] ⇌ H+ [endoplasmic reticulum]

75. Isopentenyl diphosphate transport (ER), EC 5.3.3.2
   Isopentenyl diphosphate [endoplasmic reticulum] ⇌ Isopentenyl diphosphate [cytosol]
   Evidence: PMID 11111079

76. leukotriene intracellular transport
   leukotriene A4(1-) [cytosol] ⇌ leukotriene A4(1-) [endoplasmic reticulum]
   Note: unknown mechanism, presumed diffusion NJ

77. leukotriene intracellular transport
   leukotriene B4(1-) [cytosol] ⇌ leukotriene B4(1-) [endoplasmic reticulum]
   Note: unknown mechanism, presumed diffusion NJ

78. leukotriene intracellular transport
   Leukotriene D4 [cytosol] ⇌ Leukotriene D4 [endoplasmic reticulum]
   Note: unknown mechanism, presumed diffusion NJ

79. mannose efflux from endoplasmic reticulum
   D-Mannose [endoplasmic reticulum] → D-Mannose [cytosol]

80. Methanol transporter, endoplasmic reticulum
   methanol [cytosol] ⇌ methanol [endoplasmic reticulum]

81. NADH transporter, endoplasmic reticulum
   NADH [cytosol] → NADH [endoplasmic reticulum]
   Note: diffusion - but unidirectional uptake into ER (to avoid loops w/ NAD/NADP) NJ

82. NADPH transporter, endoplasmic reticulum
   NADPH [cytosol] → NADPH [endoplasmic reticulum]
   Note: diffusion - but unidirectional uptake into ER (to avoid loops w/ NAD/NADP) NJ

83. NADP transporter, endoplasmic reticulum
   NADP+ [endoplasmic reticulum] → NADP+ [cytosol]
   Note: diffusion - but unidirectional output from ER (to avoid loops w/ NAD/NADP) NJ

84. NAD transporter, endoplasmic reticulum
   NAD+ [endoplasmic reticulum] → NAD+ [cytosol]
   Note: diffusion - but unidirectional output from ER (to avoid loops w/ NAD/NADP) NJ

85. O2  transport, endoplasmic reticulum
   O2 [cytosol] ⇌ O2 [endoplasmic reticulum]

86. phosphatidate scramblase
   phosphatidate(2-) [cytosol] ⇌ phosphatidate(2-) [endoplasmic reticulum]
   Evidence: PMID 10856717

87. phosphatidylcholine scramblase
   Phosphatidylcholine [cytosol] ⇌ Phosphatidylcholine [endoplasmic reticulum]
   Evidence: PMID 10856717

88. phosphatidylethanolamine scramblase
   phosphatidylethanolamine [cytosol] ⇌ phosphatidylethanolamine [endoplasmic reticulum]
   Evidence: PMID 10856717, 15311932

89. transport of lysophosphatidylethanolamine into the enterocytes
   2 phosphatidylethanolamine [cytosol] ⇌ 2 phosphatidylethanolamine [endoplasmic reticulum]
   Genes: FABP1
   Evidence: PMID 9555061, 9054409, 9082452, 20522896, 19280719
   Note: crystal structure of LFAB revealed 2 binding sites (in contrast to IFAB which has 1:1 stoichiometry) for oleate (PMID: 9054409). LFAB is expressed in liver, kidney, intestine, pancreas, stomach and lung (PMCID: PMC2670638). Once the long chain fatty acids enter the enterocytes, bind to the FABP reversibly, for transport into the E.R. to reconstitute triacylglycerols (PMID: 20522896, PMID: 19280719).

90. phosphate transport, endoplasmic reticulum
   phosphate [endoplasmic reticulum] ⇌ phosphate [cytosol]
   Genes: SLC37A4
   Evidence: PMID 11879177

91. Diphosphate transporter, endoplasmic reticulum
   Diphosphate [cytosol] ⇌ Diphosphate [endoplasmic reticulum]

92. pregnenolone intracellular transport
   pregnenolone [cytosol] ⇌ pregnenolone [endoplasmic reticulum]
   Note: unknown mechanism NJ

93. Prostaglandin I2 transport (ER)
   prostaglandin I2(1-) [cytosol] ⇌ prostaglandin I2(1-) [endoplasmic reticulum]
   Evidence: PMID 12827517, 12883891, 9187257

94. phosphatidylserine scramblase
   phosphatidylserine [cytosol] ⇌ phosphatidylserine [endoplasmic reticulum]
   Evidence: PMID 10856717

95. retinoyl glucuronide efflux (13-cis) from ER
   13-cis-retinoyl glucuronide [endoplasmic reticulum] → 13-cis-retinoyl glucuronide [cytosol]
   Evidence: PMID 14704335, 2324641

96. retinoyl glucuronide efflux (13-cis)
   13-cis-retinoyl glucuronide [cytosol] → 13-cis-retinoyl glucuronide [extracellular space]
   Evidence: PMID 14704335, 2324641

97. retinoyl glucuronide efflux from ER
   retinoyl glucuronide [endoplasmic reticulum] → retinoyl glucuronide [cytosol]
   Evidence: PMID 14704335, 2324641

98. retinoic acid transport in ER
   all-trans-retinoate [cytosol] → all-trans-retinoate [endoplasmic reticulum]
   Evidence: PMID 14704335

99. retinoic acid transport in ER (13-cis)
   13-cis-retinoate [cytosol] → 13-cis-retinoate [endoplasmic reticulum]
   Evidence: PMID 14704335

100. sph1p intracellular transport
   (2S,3R)-2-azaniumyl-3-hydroxyoctadecyl phosphate [cytosol] ⇌ (2S,3R)-2-azaniumyl-3-hydroxyoctadecyl phosphate [endoplasmic reticulum]
   Evidence: PMID 15052333, 15585321
   Note: unknown mechanism for transport, may be vesicular/caveolar/other ... intracellular transport and extracellular export mechanisms must exist - see for example: PMID: 15585321 NJ

101. sphinganine intracellular transport
   sphinganine(1+) [endoplasmic reticulum] ⇌ sphinganine(1+) [cytosol]
   Note: unknown mechanism - reflects interaction between different stages of endosomes and cytoplasm NJ

102. sphingosine intracellular transport
   sphingosine(1+) [cytosol] ⇌ sphingosine(1+) [endoplasmic reticulum]
   Note: unknown mechanism, however sphingosine manages to get in different compartments of cells. NOT presumed to be flip-flop. NJ

103. sphingosine-1-phosphate transport
   sphingosine 1-phosphate(1-) [cytosol] ⇌ sphingosine 1-phosphate(1-) [endoplasmic reticulum]
   Evidence: PMID 15052333, 15585321, 10751414
   Note: unknown mechanism, however sphs1p is known to have intracellular and extracellular activity and signal transduction functions (PMID: 10751414 or PMID: 15585321). NJ

104. trimethyl-L-lysine transport (ER to cytosol)
   N6,N6,N6-Trimethyl-L-lysine [endoplasmic reticulum] → N6,N6,N6-Trimethyl-L-lysine [cytosol]

105. glucuronidated compound transport
   testosterone 3-glucosiduronic acid [cytosol] ⇌ testosterone 3-glucosiduronic acid [endoplasmic reticulum]
   Note: unknown mechanism, however glucuronidated metabolites need to get out of the cell NJ

106. testosterone intracellular transport
   testosterone [endoplasmic reticulum] ⇌ testosterone [cytosol]
   Evidence: PMID 12770731
   Note: specific mechanism not known, proton dependence for trans-mit transport has been suggested, however directionality and stoichiometry has not yet been elucidated. see PMID: 12770731 and others NJ

107. thromboxane A2 intracellular transport
   thromboxane A2(1-) [cytosol] ⇌ thromboxane A2(1-) [endoplasmic reticulum]
   Note: unknown mechanism for transport - known to be secreted from cells - unknown mechanism or pathway, TXA2tr -> TXA2te to get to EC space NJ

108. lipid, flip-flop intracellular transport
   5beta-cholestane-3alpha,7alpha-diol [cytosol] ⇌ 5beta-cholestane-3alpha,7alpha-diol [endoplasmic reticulum]
   Evidence: PMID 12840657
   Note: cholesterol precursor, transport by "diffusion" -> actually beleived to be flip-flop mechanism (PMID: 12840657). NJ

109. lipid, flip-flop intracellular transport
   7alpha,12alpha-Dihydroxycholest-4-en-3-one [cytosol] ⇌ 7alpha,12alpha-Dihydroxycholest-4-en-3-one [endoplasmic reticulum]
   Evidence: PMID 12840657
   Note: cholesterol precursor, transport by "diffusion" -> actually beleived to be flip-flop mechanism (PMID: 12840657). NJ

110. lipid, flip-flop intracellular transport
   7alpha,12alpha-Dihydroxycholest-4-en-3-one [mitochondrion] ⇌ 7alpha,12alpha-Dihydroxycholest-4-en-3-one [endoplasmic reticulum]
   Evidence: PMID 12840657
   Note: cholesterol precursor, transport by "diffusion" -> actually beleived to be flip-flop mechanism (PMID: 12840657). NJ

111. 24 trihydroxy cholesterol transport
   (24S)-7alpha,24-dihydroxycholesterol [endoplasmic reticulum] ⇌ (24S)-7alpha,24-dihydroxycholesterol [cytosol]
   Note: unknown mechanism NJ

112. 25 trihydroxy cholesterol transport
   7alpha,25-dihydroxycholesterol [endoplasmic reticulum] ⇌ 7alpha,25-dihydroxycholesterol [cytosol]
   Note: unknown mechanism NJ

113. 27 trihydroxy cholesterol transport
   7alpha,26-dihydroxycholesterol [endoplasmic reticulum] ⇌ 7alpha,26-dihydroxycholesterol [cytosol]
   Note: unknown mechanism NJ

114. lipid, flip-flop intracellular transport
   5beta-cholestane-3alpha,7alpha,12alpha-triol [cytosol] ⇌ 5beta-cholestane-3alpha,7alpha,12alpha-triol [endoplasmic reticulum]
   Evidence: PMID 12840657
   Note: cholesterol precursor, transport by "diffusion" -> actually beleived to be flip-flop mechanism (PMID: 12840657). NJ

115. Transport reaction
   myo-inositol [cytosol] → myo-inositol [endoplasmic reticulum]
   Evidence: PMID 10785372, 1313850, 1992775, 3085711, 7822436, 8240303

116. Free diffusion
   alpha-D-Ribose 5-phosphate [cytosol] ⇌ alpha-D-Ribose 5-phosphate [endoplasmic reticulum]
   Evidence: PMID 7419607

117. Free diffusion
   D-ribulose 5-phosphate(2-) [cytosol] ⇌ D-ribulose 5-phosphate(2-) [endoplasmic reticulum]
   Evidence: PMID 16756494

118. Postulated transport reaction
   UDPglucose [cytosol] ⇌ UDPglucose [endoplasmic reticulum]
   Evidence: PMID 7050120

119. UDP-Glc endoplasmic reticulum transport via CMP antiport
   UDPglucose [cytosol] + UMP [endoplasmic reticulum] ⇌ UMP [cytosol] + UDPglucose [endoplasmic reticulum]
   Evidence: PMID 10369669

120. UDPGlcA endoplasmic reticulum transport via UMP antiport
   UMP [cytosol] + UDP-D-glucuronate [endoplasmic reticulum] ⇌ UDP-D-glucuronate [cytosol] + UMP [endoplasmic reticulum]
   Genes: SLC35D1
   Evidence: PMID 11322953

121. Utilized transport
   UDP-D-glucuronate [cytosol] ⇌ UDP-D-glucuronate [endoplasmic reticulum]
   Evidence: PMID 16611737, 18307097

122. UDP-Xyl endoplasmic reticular transport via CMP antiport
   UMP [endoplasmic reticulum] + UDP-alpha-D-xylose(2-) [cytosol] ⇌ UMP [cytosol] + UDP-alpha-D-xylose(2-) [endoplasmic reticulum]

123. UDP-GalNAc endoplasmic reticulum transport via CMP antiport
   UMP [endoplasmic reticulum] + UDP-N-acetyl-D-galactosamine(2-) [cytosol] ⇌ UMP [cytosol] + UDP-N-acetyl-D-galactosamine(2-) [endoplasmic reticulum]
   Genes: SLC35D1
   Evidence: PMID 11322953

124. UMP transport (ER), EC 2.7.4.14
   UMP [cytosol] ⇌ UMP [endoplasmic reticulum]
   Evidence: PMID 10462544, 11912132

125. Drug/Metabolite Transporter (DMT) TCDB:2.A.7.12.7
   UDP-N-acetyl-alpha-D-glucosamine(2-) [cytosol] + UMP [endoplasmic reticulum] → UMP [cytosol] + UDP-N-acetyl-alpha-D-glucosamine(2-) [endoplasmic reticulum]
   Genes: SLC35A3
   Evidence: PMID 12759756, 17466261, 9759482
   Note: UGLCNACtg but different compartment

126. Postulated transport reaction
   CMP [cytosol] ⇌ CMP [endoplasmic reticulum]
   Evidence: PMID 7325681

127. Postulated transport reaction
   N-acetyl-D-glucosamine [cytosol] ⇌ N-acetyl-D-glucosamine [endoplasmic reticulum]
   Evidence: PMID 3988731, 6706970, 7050120

128. Transport reaction
   N-acetyl-D-glucosamine [lysosome] ⇌ N-acetyl-D-glucosamine [endoplasmic reticulum]
   Evidence: PMID 3988731, 6706970, 7050120

129. Transport reaction
   arachidonate [lysosome] → arachidonate [endoplasmic reticulum]
   Evidence: PMID 11023036, 12739169, 12856180, 12883891, 1554704, 18021224, 4553030, 793184, 8725559, 8781017

130. Transport reaction
   Hexadecanoate (n-C16:0) [lysosome] → Hexadecanoate (n-C16:0) [endoplasmic reticulum]
   Evidence: PMID 11023036, 12739169, 12856180, 12883891, 1554704, 18021224, 4553030, 793184, 8725559, 8781017

131. Postulated transport reaction
   N-acetyl-D-mannosamine [endoplasmic reticulum] → N-acetyl-D-mannosamine [extracellular space]
   Evidence: PMID 14739191, 14977409, 14998787, 16109384, 16171773, 16750224

132. Active transport
   Cholate [cytosol] ⇌ Cholate [endoplasmic reticulum]
   Evidence: PMID 15975683

133. solute carrier family 27 (fatty acid transporter), member 5  TCDB:4.C.1.1.5 TCDB:4.C.1.1.8
   stearidonic acid C18:4, n-3 [lysosome] → stearidonic acid C18:4, n-3 [endoplasmic reticulum]
   Genes: SLC27A5
   Evidence: PMID 11023036, 12739169, 12856180, 12883891, 1554704, 18021224, 4553030, 793184, 8725559, 8781017

134. Postulated transport reaction
   choloyl-CoA(4-) [endoplasmic reticulum] ⇌ choloyl-CoA(4-) [cytosol]
   Evidence: PMID 10884298, 6469982

135. Facilitated diffusion
   chenodeoxycholate [cytosol] ⇌ chenodeoxycholate [endoplasmic reticulum]
   Evidence: PMID 15975683

136. Postulated transport reaction
   N-[(R)-pantothenoyl]-L-cysteinate [cytosol] ⇌ N-[(R)-pantothenoyl]-L-cysteinate [mitochondrion]
   Evidence: PMID 14598172, 1735445, 18406340, 1988962, 2351134, 2355017, 6361812, 7892212, 8132483

137. Transport reaction
   3alpha,7alpha-Dihydroxy-5beta-cholestanate [cytosol] → 3alpha,7alpha-Dihydroxy-5beta-cholestanate [endoplasmic reticulum]
   Evidence: PMID 12543708

138. Transport reaction
   3alpha,7alpha,12alpha-Trihydroxy-5beta-cholestanoate [cytosol] → 3alpha,7alpha,12alpha-Trihydroxy-5beta-cholestanoate [endoplasmic reticulum]
   Evidence: PMID 12543708

139. Transport reaction
   chenodeoxycholoyl coenzyme a [endoplasmic reticulum] ⇌ chenodeoxycholoyl coenzyme a [cytosol]
   Evidence: PMID 10884298, 6469982

140. Vesicular transport
   cholesterol [lysosome] ⇌ cholesterol [endoplasmic reticulum]
   Evidence: PMID 10772724, 12856181

141. transport of cholesterol into the cytosol
   cholesterol [endoplasmic reticulum] ⇌ cholesterol [cytosol]
   Evidence: PMID 11229876
   Note: newly synthesized cholesterol may either be incorporated into membrane or transported out of enterocytes.

142. Transport reaction
   ApoB100 [cytosol] → ApoB100 [endoplasmic reticulum]
   Evidence: PMID 12006608 Closed in the default model.

143. Transport reaction
   ApoE [cytosol] → ApoE [endoplasmic reticulum]
   Evidence: PMID 12006608 Closed in the default model.

144. Transport reaction
   ApoA1 [cytosol] → ApoA1 [endoplasmic reticulum]
   Evidence: PMID 12006608 Closed in the default model.

145. Transport reaction
   ApoC1 [cytosol] → ApoC1 [endoplasmic reticulum]
   Evidence: PMID 12006608 Closed in the default model.

146. Transport reaction
   ApoC2 [cytosol] → ApoC2 [endoplasmic reticulum]
   Evidence: PMID 12006608 Closed in the default model.

147. Transport reaction
   ApoC3 [cytosol] → ApoC3 [endoplasmic reticulum]
   Evidence: PMID 12006608 Closed in the default model.

148. Vesicular transport, EC 2.7.1.48
   CDPcholine [cytosol] ⇌ CDPcholine [endoplasmic reticulum]
   Evidence: PMID 11306702, 11494055, 64250, 9923963

149. Vesicular transport
   Hexadecenoate (n-C16:1) [lysosome] → Hexadecenoate (n-C16:1) [endoplasmic reticulum]
   Evidence: PMID 11023036, 12739169, 12856180, 12883891, 1554704, 18021224, 4553030, 793184, 8725559, 8781017

150. Transport reaction
   linoleic coenzyme A [cytosol] ⇌ linoleic coenzyme A [endoplasmic reticulum]
   Evidence: PMID 17466261

151. Major Facilitator(MFS) TCDB:2.A.1.4.5
   phosphate [endoplasmic reticulum] + D-Glucose 6-phosphate [cytosol] → phosphate [cytosol] + D-Glucose 6-phosphate [endoplasmic reticulum]
   Genes: SLC37A4
   Evidence: PMID 12811562

152. ATP-binding Cassette (ABC) TCDB:3.A.1.208.8
   H2O [cytosol] + ATP [cytosol] + 2-[(4R)-4-[(1S,2S,5R,7R,10R,11S,14R,15R)-2,15-dimethyl-5-(sulfonatooxy)tetracyclo[8.7.0.0^{2,7}.0^{11,15}]heptadecan-14-yl]pentanamido]ethane-1-sulfonate [cytosol] → ADP [cytosol] + H+ [cytosol] + phosphate [cytosol] + 2-[(4R)-4-[(1S,2S,5R,7R,10R,11S,14R,15R)-2,15-dimethyl-5-(sulfonatooxy)tetracyclo[8.7.0.0^{2,7}.0^{11,15}]heptadecan-14-yl]pentanamido]ethane-1-sulfonate [extracellular space]
   Genes: ABCC1
   Evidence: PMID 17404808

153. Utilized transport
   phosphate [cytosol] + Sodium [cytosol] ⇌ phosphate [endoplasmic reticulum] + Sodium [endoplasmic reticulum]
   Evidence: PMID 17466261

154. Utilized transport
   Diphosphate [cytosol] + phosphate [endoplasmic reticulum] ⇌ phosphate [cytosol] + Diphosphate [endoplasmic reticulum]
   Evidence: PMID 8691743

155. Utilized transport
   gamma-linolenoyl-CoA(4-) [cytosol] ⇌ gamma-linolenoyl-CoA(4-) [endoplasmic reticulum]
   Evidence: PMID 10049700, 10574970, 11389679, 11557028, 11564694, 12824232, 12930836, 14574404, 16288981, 911815

156. Utilized transport
   dihomo-gamma-linolenyl coenzyme A [cytosol] ⇌ dihomo-gamma-linolenyl coenzyme A [endoplasmic reticulum]
   Evidence: PMID 10049700, 10574970, 11389679, 11557028, 11564694, 12824232, 12930836, 14574404, 16288981, 911815

157. transport of 5-HPETE into the enterocytes
   2 5(S)-HPETE(1-) [cytosol] ⇌ 2 5(S)-HPETE(1-) [endoplasmic reticulum]
   Genes: FABP1
   Evidence: PMID 9555061, 9054409, 9082452, 20522896, 19280719
   Note: crystal structure of LFAB revealed 2 binding sites (in contrast to IFAB which has 1:1 stoichiometry) for oleate (PMID: 9054409). LFAB is expressed in liver, kidney, intestine, pancreas, stomach and lung (PMCID: PMC2670638). Once the long chain fatty acids enter the enterocytes, bind to the FABP reversibly, for transport into the E.R. to reconstitute triacylglycerols (PMID: 20522896, PMID: 19280719).

158. transport of palmitoyl coA into the enterocytes
   2 Palmitoyl-CoA (n-C16:0CoA) [cytosol] ⇌ 2 Palmitoyl-CoA (n-C16:0CoA) [endoplasmic reticulum]
   Genes: FABP1
   Evidence: PMID 9555061, 9054409, 9082452, 20522896, 19280719
   Note: crystal structure of LFAB revealed 2 binding sites (in contrast to IFAB which has 1:1 stoichiometry) for oleate (PMID: 9054409). LFAB is expressed in liver, kidney, intestine, pancreas, stomach and lung (PMCID: PMC2670638). Once the long chain fatty acids enter the enterocytes, bind to the FABP reversibly, for transport into the E.R. to reconstitute triacylglycerols (PMID: 20522896, PMID: 19280719).

159. transport of Farnesyl diphosphate into the endoplasmic reticulum
   Farnesyl diphosphate [cytosol] ⇌ Farnesyl diphosphate [endoplasmic reticulum]
   Note: required for cholesterol synthesis in E.R.

160. lipid, flip-flop intracellular transport
   7alpha-hydroxycholest-4-en-3-one [cytosol] ⇌ 7alpha-hydroxycholest-4-en-3-one [endoplasmic reticulum]
   Evidence: PMID 12840657
   Note: cholesterol precursor, transport by "diffusion" -> actually beleived to be flip-flop mechanism (PMID: 12840657). NJ

161. Active transport
   H2O [endoplasmic reticulum] + ATP [endoplasmic reticulum] + 7alpha-hydroxycholest-4-en-3-one [endoplasmic reticulum] → 7alpha-hydroxycholest-4-en-3-one [cytosol] + ADP [endoplasmic reticulum] + H+ [endoplasmic reticulum] + phosphate [endoplasmic reticulum]
   Evidence: PMID 12543708

Genes: SLC33A1, CERT1, SLC37A4, SLC35D1, SLC35A3, CP, SLC27A5, SLC25A20, ABCC1, FABP1